Reaction: L-idonate (MNXM1565) + NADP(+) (MNXM5) = H(+) (MNXM1) + NADPH (MNXM738702) + 5-dehydro-D-gluconate (MNXM963)
Mass and charge balanced.
Compounds:
- L-idonate (MNXM1565; chebi:17796), C6H11O7, charge -1, SMILES O=C([O-])[C@H](O)[C@@H](O)[C@H](O)[C@@H](O)CO
- NADP(+) (MNXM5; chebi:58349), C21H25N7O17P3, charge -3, SMILES NC(=O)C1=CC=C[N+]([C@@H]2O[C@H](COP(=O)([O-])OP(=O)([O-])OC[C@H]3O[C@@H](N4C=NC5=C4N=CN=C5N)[C@H](OP(=O)([O-])[O-])[C@@H]3O)[C@@H](O)[C@H]2O)=C1
- H(+) (MNXM1; mnx:PROTON), H, charge 1, SMILES [H+]
- NADPH (MNXM738702; chebi:57783), C21H26N7O17P3, charge -4, SMILES NC(=O)C1=CN([C@@H]2O[C@H](COP(=O)([O-])OP(=O)([O-])OC[C@H]3O[C@@H](N4C=NC5=C4N=CN=C5N)[C@H](OP(=O)([O-])[O-])[C@@H]3O)[C@@H](O)[C@H]2O)C=CC1
- 5-dehydro-D-gluconate (MNXM963; chebi:58143), C6H9O7, charge -1, SMILES O=C(CO)[C@@H](O)[C@H](O)[C@@H](O)C(=O)[O-]

The same reaction in each source database:
- BiGG: L-Idonate + Nicotinamide adenine dinucleotide phosphate = 5-Dehydro-D-gluconate + H+ + Nicotinamide adenine dinucleotide phosphate - reduced
- KEGG: L-Idonate + NADP+ <=> 5-Dehydro-D-gluconate + NADPH + H+
- MetaCyc: L-idonate + NADP+ => 5-dehydro-D-gluconate + NADPH + H+
- Rhea: L-idonate + NADP(+) = 5-dehydro-D-gluconate + NADPH + H(+)
- ModelSEED: NADP + L-Idonate = NADPH + H+ + 5-Dehydrogluconate

Names: L-indonate 5-dehydrogenase (NADP); L-idonate:NADP oxidoreductase; L-idonate 2-dehydrogenase; 5-keto-D-gluconate 2-reductase; 5-ketogluconate 2-reductase; 5-ketoglucono-idono-reductase; 5KGR; L-idonate dehydrogenase; L-idonate:NADP+ 2-oxidoreductase; reductase, 5-ketogluconate 5- (L-idonate-forming); L-Idonate:NADP oxidoreductase; R05684; L-idonate 5-dehydrogenase [NAD(P)(+)]
EC numbers: 1.1.1.128 (Deleted entry); 1.1.1.264 (L-idonate 5-dehydrogenase [NAD(P)(+)])
Source identifiers: BiGG IDOND2, KEGG R05684, MetaCyc L-IDONATE-2-DEHYDROGENASE-RXN, Rhea 21176, ModelSEED rxn03954
MetaNetX MNXR100802
